# hormone receptor
Organism: Homo sapiens
Source: CellPhoneDB, functional category of intercellular communication
Parent category: receptor

Members (3):
CRHR1, GHR, PRLR